# Methylglyoxal
KEGG compound C00546
Also called: Pyruvaldehyde; Pyruvic aldehyde; 2-Ketopropionaldehyde; 2-Oxopropanal

## Properties
* Formula: C3H4O2
* Exact mass: 72.0211
* Mol weight: 72.06

## Reactions
* Methylglyoxal + NAD+ + H2O <=> Pyruvate + NADH + H+ (R00203, EC 1.2.1.22, 1.2.1.23)
* Methylglyoxal + NADP+ + H2O <=> Pyruvate + NADPH + H+ (R00205, EC 1.2.1.49)
* Glycerone phosphate <=> Methylglyoxal + Orthophosphate (R01016, EC 4.2.3.3)
* (S)-Lactaldehyde + NADP+ <=> Methylglyoxal + NADPH + H+ (R02260, EC 1.1.1.283, 1.2.1.49)
* (R)-Lactaldehyde + NAD+ <=> Methylglyoxal + NADH + H+ (R02527, EC 1.1.1.78, 1.1.1.79)
* Methylglyoxal + NADPH + H+ <=> Hydroxyacetone + NADP+ (R02528, EC 1.1.1.-)
* Aminoacetone + H2O + Oxygen <=> Methylglyoxal + Ammonia + Hydrogen peroxide (R02529, EC 1.4.3.21, 1.4.3.4)
* (R)-S-Lactoylglutathione <=> Glutathione + Methylglyoxal (R02530, EC 4.4.1.5)
* Lactaldehyde + NAD+ <=> Methylglyoxal + NADH + H+ (R02531, EC 1.1.1.21)
* Pentane-2,4-dione + Oxygen <=> Acetate + Methylglyoxal (R07183, EC 1.13.11.50)
* (R)-Lactate <=> Methylglyoxal + H2O (R09796, EC 4.2.1.130)
* Methylglyoxal + D-Fructose 1,6-bisphosphate <=> D-Glyceraldehyde 3-phosphate + 6-Deoxy-5-ketofructose 1-phosphate (R10049, EC 2.2.1.11)
* Methylglyoxal + D-Fructose 1-phosphate <=> D-Glyceraldehyde + 6-Deoxy-5-ketofructose 1-phosphate (R10050, EC 2.2.1.11)
* (S)-Lactaldehyde + NAD+ <=> Methylglyoxal + NADH + H+ (R10715, EC 1.1.1.6)
* Methylglyoxal + NADH + H+ <=> Hydroxyacetone + NAD+ (R10718, EC 1.1.1.-)
* Methylglyoxal + H2O + Oxygen <=> Pyruvate + Hydrogen peroxide (R11352, EC 1.2.3.15)

## Pathways
* Glycine, serine and threonine metabolism (map00260)
* Pyruvate metabolism (map00620)
* Propanoate metabolism (map00640)
* Metabolic pathways (map01100)
* Microbial metabolism in diverse environments (map01120)
* Diabetic cardiomyopathy (map05415)

## Cross-references
* CAS: 78-98-8
* PubChem: 3827
* ChEBI: 17158
* KNApSAcK: C00007562
* PDB-CCD: MIE[PDBj]
* J-GLOBAL: J1.489C
